Biotin biosynthesis in Salmonella enteritidis PT4 (strain P125109)

Class: Cofactor biosynthesis

Member: 8-amino-7-oxononanoate synthase, gene bioF (SEN0740), UniProt B5QX66, EC 2.3.1.47
  6-carboxyhexanoyl-[ACP] + L-alanine + H(+) = (8S)-8-amino-7-oxononanoate + holo-[ACP] + CO2 [RHEA:42288]
  Cofactors: pyridoxal 5'-phosphate
  Function: Catalyzes the decarboxylative condensation of pimeloyl-[acyl-carrier protein] and L-alanine to produce 8-amino-7-oxononanoate (AON), [acyl-carrier protein], and carbon dioxide.
  Evidence for the pathway: by sequence model
Member: Pimeloyl-[acyl-carrier protein] methyl ester esterase, gene bioH (SEN3335), UniProt B5R369, EC 3.1.1.85
  6-carboxyhexanoyl-[ACP] methyl ester + H2O = 6-carboxyhexanoyl-[ACP] + methanol + H(+) [RHEA:42700]
  Location: Cytoplasm
  Evidence for the pathway: by sequence model

Sub-pathway: biotin from 7,8-diaminononanoate
Step 2 of 2: Biotin synthase, gene bioB (SEN0739), UniProt B5QX65, EC 2.8.1.6
  (4R,5S)-dethiobiotin + (sulfur carrier)-SH + 2 reduced [2Fe-2S]-[ferredoxin] + 2 S-adenosyl-L-methionine = (sulfur carrier)-H + biotin + 2 5'-deoxyadenosine + 2 L-methionine + 2 oxidized [2Fe-2S]-[ferredoxin] [RHEA:22060]
  Cofactors: [4Fe-4S] cluster, [2Fe-2S] cluster
  Function: Catalyzes the conversion of dethiobiotin (DTB) to biotin by the insertion of a sulfur atom into dethiobiotin via a radical-based mechanism.
  Evidence for the pathway: by sequence model
